Protein: HSF2 (heat shock transcription factor 2)
Species: Homo sapiens
Database: PhosphoSitePlus regulatory sites
Protein type: DNA-binding
UniProt: Q03933

Modified sites with a known effect (1):
- K82 sumoylation: HIDSGIVkQERDGPV | domain HSF_DNA-bind | function: molecular association, regulation | other binding: DNA (disrupted) | PMID 16428449; 19017645
